Pathway figure: Consensus model of the cell cycle control mechanism in budding yeast
Paper: Integrative Analysis of Cell Cycle Control in Budding Yeast. Katherine C. Chen, et al. Mol Biol Cell. 2004 Aug;15(8):3841-3862. PMC491841, F1
Possible Homo sapiens genes, matched automatically to the figure's text: APC, CDH1, CDC20, NET1, CIB2, SWI5

Caption: Consensus model of the cell cycle control mechanism in budding yeast. (For a full justification of this diagram, with references to the original literature, see our Web site at http://mpf.biol.vt.edu.) The diagram should be read from bottom left toward top right. (In the diagram, Cln2 stands for Cln1 and 2, Clb5 for Clb5 and 6, and Clb2 for Clb1 and 2; furthermore, the kinase partner of the cyclins, Cdc28, is not shown explicitly. There is an excess of Cdc28 and it combines rapidly with cyclins as soon as they are synthesized.) Newborn daughter cells must grow to a critical size to have enough Cln3 and Bck2 to activate the transcription factors MBF and SBF, which drive synthesis of two classes of cyclins, Cln2 and Clb5. Cln2 is primarily responsible for bud emergence and Clb5 for initiating DNA synthesis. Clb5-dependent kinase activity is not immediately evident because the G1-phase cell is full of cyclin-dependent kinase inhibitors (CKI; namely, Sic1 and Cdc6). After the CKIs are phosphorylated by Cln2/Cdc28, they are rapidly degraded by SCF, releasing Clb5/Cdc28 to do its job. A fourth class of “mitotic cyclins,” denoted Clb2, are out of the picture in G1 because their transcription factor Mcm1 is inactive, their degradation pathway Cdh1/APC is active, and their stoichiometric inhibitors CKI are abundant. Cln2- and Clb5-dependent kinases remove CKI and inactivate Cdh1, allowing Clb2 to accumulate, after some delay, as it activates its own transcription factor, Mcm1. Clb2/Cdc28 turns off SBF and MBF. (Clb5/Cdc28 is probably the other down-regulator of MBF.) As Clb2/Cdc28 drives the cell into mitosis, it also sets the stage for exit from mitosis by stimulating the synthesis of Cdc20 and by phosphorylating components of the APC (see text for details). Meanwhile, Cdc20/APC is kept inactive by the Mad2-dependent checkpoint signal responsive to unattached chromosomes. When the replicated chromosomes are attached, active Cdc20/APC initiates mitotic exit. First, it degrades Pds1, releasing Esp1, a protease involved in sister chromatid separation. It also degrades Clb5 and partially Clb2, lowering their potency on Cdh1 inactivation. In this model, Cdc20/APC promotes degradation of a phosphatase (PPX) that has been keeping Net1 in its unphosphorylated form, which binds with Cdc14. As the attached chromosomes are properly aligned on the metaphase spindle, Tem1 is activated, which in turn activates Cdc15 (the endpoint of the “MEN” signal-transduction pathway in the model). When Net1 gets phosphorylated by Cdc15, it releases its hold on Cdc14. Cdc14 (a phosphatase) then does battle against the cyclin-dependent kinases: activating Cdh1, stabilizing CKIs, and activating Swi5 (the transcription factor for CKIs). In this manner, Cdc14 returns the cell to G1 phase (no cyclins, abundant CKIs, and active Cdh1).
